Category: il2ra
Organism: Homo sapiens
Source: HPMR, functional category of intercellular communication
Parent category: receptor

Members (2):
IL15RA, IL2RA